# PLOD2
Organism: Homo sapiens
Identifier: O00469
Protein name: Procollagen-lysine,2-oxoglutarate 5-dioxygenase 2

Regulation collected from pathway and interaction resources:
- ATR (Serine/threonine-protein kinase ATR) acts on PLOD2 [SPIKE; PMID 17478428]
- AR (Androgen receptor) regulates transcription of PLOD2 [HTRIdb; PMID 20610535]
- hsa-miR-26b-5p targets the mRNA of PLOD2 [miRTarBase; PMID 27310702]
- Binding partners, no direction known: RUVBL2 [HINT, SPIKE; PMID 17353931, 35271311, 17145710]

Intercellular roles and location: intracellular